Pathway figure: Osteoporosis occurs after TBI
Paper: Bidirectional Interaction Between the Brain and Bone in Traumatic Brain Injury. Wei Zhang, et al. Adv Sci (Weinh). 2025 Aug;12(31). PMC12376687, F2
Possible Homo sapiens genes, matched automatically to the figure's text: GC, PTH, SOCS2, IGF1, SOST, RUNX2

Caption: Osteoporosis occurs after TBI. The figure provides an overview of the mechanisms by which TBI contributes to osteoporosis, with a particular focus on the roles of neurohormones, neuropeptides, and neurotransmitters in this process. Following TBI, these bioactive substances regulate bone metabolism, thereby influencing the balance between bone formation and resorption, ultimately leading to a reduction in bone density and an increased risk of fractures (Solid lines represent microscopic and direct interactions, while dashed lines indicate macroscopic and multi‐pathway relationships. Arrows are used to indicate promotion, while lines with horizontal bars represent inhibition.)
